iCstrKCNa01FB23 (BioModels MODEL2304270005): Alanine, aspartate and glutamate metabolism
Organism: Corynebacterium striatum
15 reactions and 21 genes.

1. 4-aminobutyrate transaminase, EC 2.6.1.19
   4-Aminobutanoate + 2-Oxoglutarate → L-Glutamate + Succinic semialdehyde  (cytosol)
   Genes: WP_086891876

2. L-alanine transaminase, EC 2.6.1.2
   2-Oxoglutarate + L-Alanine ⇌ L-Glutamate + Pyruvate  (cytosol)
   Genes: WP_086891642

3. Aspartate transaminase, EC 2.6.1.1
   2-Oxoglutarate + L-Aspartate ⇌ L-Glutamate + Oxaloacetate  (cytosol)
   Genes: WP_086890622 or WP_086891642 or WP_086891994

4. Succinate-semialdehyde dehydrogenase (NAD), EC 1.2.1.24
   H2O + NAD+ + Succinic semialdehyde → 2 H+ + NADH + Succinate  (cytosol)
   Genes: WP_086890505 or WP_086890509 or WP_086891871 or (WP_086890337 and WP_086891667)

5. Succinate-semialdehyde dehydrogenase (NADP), EC 1.2.1.79
   H2O + NADP+ + Succinic semialdehyde → 2 H+ + NADPH + Succinate  (cytosol)
   Genes: WP_086890337 or WP_086890505 or WP_086890509 or WP_086891667 or WP_086891871 or (WP_086890337 and WP_086891667)

6. Adenylosuccinate synthase, EC 6.3.4.4
   L-Aspartate + GTP + IMP → N6-(1,2-Dicarboxyethyl)-AMP + GDP + 2 H+ + Phosphate  (cytosol)
   Genes: WP_086890657

7. Adenylsuccinate lyase, EC 4.3.2.2
   N6-(1,2-Dicarboxyethyl)-AMP ⇌ AMP + Fumarate  (cytosol)
   Genes: WP_086890748

8. Argininosuccinate lyase, EC 4.3.2.1
   N(omega)-(L-Arginino)succinate ⇌ L-Arginine + Fumarate  (cytosol)
   Genes: WP_086891341

9. Argininosuccinate synthase, EC 6.3.4.5
   L-Aspartate + ATP + L-Citrulline → AMP + N(omega)-(L-Arginino)succinate + H+ + Diphosphate  (cytosol)
   Genes: WP_086891340

10. Asparagine synthase (glutamine-hydrolysing), EC 6.3.5.4
   L-Aspartate + ATP + L-Glutamine + H2O → AMP + L-Asparagine + L-Glutamate + H+ + Diphosphate  (cytosol)
   Genes: WP_086891035

11. Carbamoyl-phosphate synthase (glutamine-hydrolysing), EC 6.3.5.5
   2 ATP + L-Glutamine + H2O + Bicarbonate → 2 ADP + Carbamoyl phosphate + L-Glutamate + 2 H+ + Phosphate  (cytosol)
   Genes: WP_086891462 or WP_086891463

12. Aspartate carbamoyltransferase, EC 2.1.3.2
   L-Aspartate + Carbamoyl phosphate → N-Carbamoyl-L-aspartate + H+ + Phosphate  (cytosol)
   Genes: WP_086891465

13. Glutamine-fructose-6-phosphate transaminase, EC 2.6.1.16
   D-Fructose 6-phosphate + L-Glutamine → D-Glucosamine 6-phosphate + L-Glutamate  (cytosol)
   Genes: WP_086892046

14. Glutamine phosphoribosyldiphosphate amidotransferase, EC 2.4.2.14
   L-Glutamine + H2O + 5-Phospho-alpha-D-ribose 1-diphosphate → L-Glutamate + Diphosphate + 5-Phospho-beta-D-ribosylamine  (cytosol)
   Genes: WP_086890759 or WP_086891102

15. 1-pyrroline-5-carboxylate dehydrogenase, EC 1.5.1.12
   1-Pyrroline-5-carboxylate + 2 H2O + NAD+ → L-Glutamate + H+ + NADH  (cytosol)
   Genes: WP_086890632

Genes: WP_086891876, WP_086890748, WP_086890657, WP_086891642, WP_086891341, WP_086891340, WP_086891035, WP_086891465, WP_086890622, WP_086891994, WP_086891462, WP_086891463, WP_086892046, WP_086890759, WP_086891102, WP_086890632, WP_086890505, WP_086890509, WP_086891871, WP_086890337, WP_086891667